# YtlI - Bacillales

Organism: Bacillales
Source: RegPrecise 3
Regulator type: Transcription factor
Regulation mode: activator
Genomes: Bacillus subtilis subsp. subtilis str. 168 (13 genes); Bacillus amyloliquefaciens FZB42 (10 genes)
Most common sites: ATCAAAAAAAgTAAA, TTTACTTTTTTTGAT, TTCAGTAATTTTAAT, ATTAAAATTACTGAA, tTCAAgAAAATTAAT, ATTAATTTTCTTGAA

Regulated gene orthologs, most conserved first:
- ytlI (Transcriptional regulator YtlI, LysR family): 2 of 2 genomes (BSU29400, RBAM_030860)
- ytmI (Putative N-acetyltransferase): 2 of 2 genomes (BSU29390, RBAM_030850)
- tcyJ (L-cystine ABC transporter binding lipoprotein): 2 of 2 genomes (BSU29380, RBAM_030840)
- tcyK (L-cystine ABC transporter binding lipoprotein): 2 of 2 genomes (BSU29370, RBAM_030830)
- tcyL (L-cystine ABC transporter (permease)): 2 of 2 genomes (BSU29360, RBAM_030820)
- tcyM (L-cystine ABC transporter (permease)): 2 of 2 genomes (BSU29350, RBAM_030810)
- tcyN (L-cystine ABC transporter (ATP-binding protein)): 2 of 2 genomes (BSU29340, RBAM_030800)
- ytmO (Putative monooxygenase): 2 of 2 genomes (BSU29330, RBAM_030790)
- ytnI (Putative redoxin): 2 of 2 genomes (BSU29320, RBAM_030780)
- ytnJ (Putative monooxygenase): 2 of 2 genomes (BSU29310, RBAM_030770)
- rbfK (RNA-binding riboflavin kinase): 1 of 2 genomes (BSU29300)
- ytnL (Putative aminohydrolase): 1 of 2 genomes (BSU29290)
- ytnM (Hypothetical membrane protein): 1 of 2 genomes (BSU29280)

Biological process: L-cystine transporter
Regulator family: LysR
